Operon: pgk to eno operon
Species: Bacillus subtilis 168
Database: SubtiWiki

Genes in order:
1. pgk (BSU_33930): phosphoglycerate kinase
2. tpi (BSU_33920): triosephosphate isomerase
3. pgm (BSU_33910): 2,3-bisphosphoglycerate-independent phosphoglycerate mutase
4. eno (BSU_33900): enolase

Repressed by: cggR
Sigma factor: sigA
